Equation: a ubiquinone + D-glucose = D-glucono-1,5-lactone + a ubiquinol
Left side:
- a ubiquinone: POLYMER:9565; formula C9H10O4(C5H8)n, charge (0)(0)n; polymer of CHEBI:16389
- D-glucose [D-glucopyranose]: CHEBI:4167; formula C6H12O6, charge 0; SMILES OC[C@H]1OC(O)[C@H](O)[C@@H](O)[C@@H]1O
Right side:
- D-glucono-1,5-lactone: CHEBI:16217; formula C6H10O6, charge 0; SMILES O=C1O[C@H](CO)[C@@H](O)[C@H](O)[C@H]1O
- a ubiquinol: POLYMER:9566; formula C9H12O4(C5H8)n, charge (0)(0)n; polymer of CHEBI:17976
Status: approved, chemically balanced.
Specific form of: a quinone + D-glucose = D-glucono-1,5-lactone + a quinol (RHEA:47372)

Enzymes curated in Swiss-Prot (3 proteins, 3 organisms):
- Escherichia coli (strain K12): gcd (P15877; physiological direction left-to-right; experimental; PMID:8509415)
- Acinetobacter calcoaceticus: gdhB (P13650)
- Gluconobacter oxydans (strain 621H) (Gluconobacter suboxydans): gdh (P27175)

Literature: PMID:10359647, PMID:14612441, PMID:18550551, PMID:6793395, PMID:11604400, PMID:12686133, PMID:9578566, PMID:8554505

Enzyme classification: EC 1.1.5.2, quinoprotein glucose dehydrogenase (PQQ, quinone)
Gene Ontology function: GO:0008876 quinoprotein glucose dehydrogenase activity
Cross-references: EcoCyc RXN0-6373; MetaCyc RXN0-6373; KEGG R06620
Rhea entry RHEA:22152.
